Organism: Escherichia coli K-12 MG1655
General function: response to zinc ion
Specific function: Required for growth and/or survival at acidic conditions (pH 4.5). Needed for the adaptation process at pH 4.5 that enables cells to survive at extremely low pH (pH 2.0).

Gene Ontology:
Function: periplasmic space; response to acidic pH; response to zinc ion

Protein: Acid shock protein (asr, b1597, UniProt P36560)